# spiperone
Type: synthetic organic

Targets:
1. 5-HT1A receptor [HTR1A] (antagonist; pKi 6.7-8.8; human; PMID 1386736, 9760039, 9550290)
2. 5-HT1B receptor [Htr1b] (antagonist; pKi 8.3; mouse; PMID 1557407)
3. 5-HT1D receptor [HTR1D] (antagonist; pKi 5.5-6.0; human; PMID 1565658, 1652050)
4. 5-HT2A receptor [HTR2A] (antagonist; pKi 7.8-9.4; human; PMID 15322733, 8534270, 2233697)
5. 5-HT2A receptor [Htr2a] (antagonist; pKi 9.0-9.2; rat; PMID 11040033, 9655845)
6. 5-HT2B receptor [HTR2B] (antagonist; pKi 5.9-6.5; human; PMID 15322733, 8078486, 9459568)
7. 5-HT2B receptor [Htr2b] (antagonist; pKi 5.5; rat; PMID 8450835)
8. 5-HT2C receptor [HTR2C] (antagonist; pKi 5.6-6.2; human; PMID 15322733, 10991983, 10217294)
9. 5-HT6 receptor [Htr6] (antagonist; pKi 5.8; rat; PMID 7908055)
10. 5-HT7 receptor [Htr7] (antagonist; pKi 7.7-8.0; rat; PMID 7908055, 8397408)
11. 5-HT7 receptor [Htr7] (antagonist; pKi 7.2; mouse; PMID 8394987)
12. 5-HT7 receptor [HTR7] (antagonist; pKi 7.0-8.0; human; PMID 11414657, 9298538, 8226867)
13. α1A-adrenoceptor [ADRA1A] (antagonist; pKi 8.3; human; PMID 11459121)
14. α1B-adrenoceptor [ADRA1B] (antagonist, inverse agonist; pKi 9.2; human; PMID 11459121)
15. α1D-adrenoceptor [ADRA1D] (antagonist; pKi 8.1; human; PMID 11459121)
16. D1 receptor [DRD1] (antagonist; pKi 6.7; human; PMID 1826762)
17. D2 receptor [Drd2] (antagonist; pKi 8.4-9.4; rat; PMID 7907989, 1975644, 7473180, 8301592)
18. D3 receptor [DRD3] (antagonist; pKi 9.2; human; PMID 1975644)
19. D4 receptor [DRD4] (antagonist; pKi 9.3; human; PMID 7475902)
20. D5 receptor [DRD5] (antagonist; pKi 5.3; human; PMID 1826762)